Reboxetine
Homo sapiens, Comparative Toxicogenomics Database, MeSH D000077593

Reboxetine results in decreased expression of protein modified form:
- AGT (PMID 16717144)

Reboxetine results in decreased activity of protein:
- REN (PMID 16717144)

Effects on cell and tissue processes:
- [Reboxetine results in decreased activity of SLC6A2 protein] which results in increased regulation of blood pressure, in Blood Vessels (PMID 18259012)
- Reboxetine results in increased regulation of blood pressure, in Cardiovascular System (PMID 11349386, 16717144)
- [Reboxetine results in decreased activity of SLC6A2 protein] which results in increased regulation of heart rate, in Heart (PMID 18259012)
- Reboxetine results in increased regulation of heart rate, in Heart (PMID 11349386, 16717144)
- Reboxetine results in decreased vasoconstriction, in Cardiovascular System (PMID 16717144)
